MNXR184012: reaction in the MetaNetX namespace

Reaction: lupeol (MNXM4039) + 3 Reduced flavin (MNXM728242) + 3 O2 (MNXM735438) = 3 Flavin (MNXM729101) + betulinic acid (MNXM94519) + 4 H2O (WATER)
Not balanced or not checked.

The same reaction in each source database:
- ModelSEED rxn41367: 3 O2 + Lupeol + 3 Reduced flavin = 4 H2O + 4 H+ + Betulinic acid + 3 Flavin
